Pathway figure: Molecular pathways in viral hepatitis-associated liver carcinogenesis: An update
Paper: Molecular pathways in viral hepatitis-associated liver carcinogenesis: An update. Gulsum Ozlem Elpek. World J Clin Cases. 2021 Jul 6;9(19):4890-4917. PMC8283590, F3
Text mining of the figure suggests these Homo sapiens genes: BTRC, MST1, LATS2, LATS1, CTNNB1, TCF4, NF2, AMOT, JAG1
Text mining of the figure suggests these Mus musculus genes: Btrc, Myc, Mst1, Lats2, Lats1, Ctnnb1, Tcf4, Nf2, Amot, Jag1

Caption: Involvement of hepatitis B virus and hepatitis C virus proteins in the Hippo-Make-TAZ signaling pathway. In the cytoplasm, YAP/TAZ proteins are inactivated by phosphorylation leading to their cytoplasmic retention. When YAP/TAZ is dephosphorylated, they can translocate into the nucleus and activate the transcription of their target genes through the interaction with the TEA domain transcription factor Scalloped transcription factors. Additionally, YAP stabilizes CREB through interacting with p38MAPK and beta-transducin repeat containing E3 ubiquitin protein ligase. MEK1 also inhibits the latter. On the other hand, GABP is negatively regulated by the Hippo signaling pathway. AMOT: Actin-associated protein angiomotin; BTRC: Beta-transducin repeat containing E3 ubiquitin protein ligase; CREB: cAMP response element-binding protein; LATS1/2: Large tumor suppressor kinase 1 and 2; MST1/2: Mammalian sterile 20-like kinase 1 and 2; P38 MAPK: P38 mitogen-activated protein kinase; NF2: Neurofibromin 2; SAV1: The adaptor proteins Salvador 1; Scribble: A basolateral polarity factor; TEAD: TEA domain transcription factor Scalloped; TCF4: Transcription factor 4; ⊥: Inhibition.
